Reaction: H(+) [side 1] + glycine [side 1] + ADP [side 1] + phosphate [side 1] = glycine [side 2] + ATP [side 1] + H2O [side 1]
Mass and charge balanced. Transport between compartments.

The same reaction in each source database:
- BiGG: ADP C10H12N5O10P2 [cytosol] + Glycine [cytosol] + H+ [cytosol] + Phosphate [cytosol] = ATP C10H12N5O13P3 [cytosol] + H2O H2O [cytosol] + Glycine [extracellular]
- BiGG: ADP C10H12N5O10P2 [cytosol] + Glycine [cytosol] + H+ [cytosol] + Phosphate [cytosol] = ATP C10H12N5O13P3 [cytosol] + H2O H2O [cytosol] + Glycine [periplasm]
- ModelSEED: H2O [inside] + ATP [inside] + Glycine [outside] = ADP [inside] + Phosphate [inside] + Glycine [inside] + H+ [inside]

Names: Glycine transport via ABC system; ATP phosphohydrolase (polar-amino-acid-importing); 3.6.3.21-RXN.ce.metaexp.GLY_GLY; glycine transport via ABC system; histidine permease; polar-amino-acid-transporting ATPase; GLYabcpp
EC numbers: 3.6.3.21 (Transferred entry: 7.4.2.1)
Source identifiers: BiGG GLYabc, BiGG GLYabcpp, ModelSEED rxn10862, ModelSEED rxn12799
MetaNetX MNXR100367
